EC 3.5.1.98: histone deacetylase (BRENDA) (part 1 of 9)
Reaction: hydrolysis of an N6-acetyl-lysine residue of a histone to yield a deacetylated histone
Class: Hydrolases > Acting on carbon-nitrogen bonds, other than peptide bonds > In linear amides
Synonyms: AtHD1, class I HDAC, class I histone deacetylase, class II histone deacetylase, class IIa histone deacetylase, Clr6, cytoplasmic deacetylase, deacetylase-like amidohydrolase, dRPD3, FB188 HDAH, HD1B, HD2, HD8, HDA, HDA-1, HDA-2, HDA-3, HDA-4, HdaA, HDAC, HDAC 11, HDAC 3, HDAC1, HDAC10, HDAC2, HDAC2-1, HDAC2-2, HDAC3, HDAC4, HDAC5, HDAC6, HDAC6p114, HDAC6p131, HDAC7, HDAC8, HDAH, HDLP, histone deacetylase, histone deacetylase 1, histone deacetylase 10, histone deacetylase 11, histone deacetylase 2, histone deacetylase 3, histone deacetylase 4, histone deacetylase 6, histone deacetylase 7, histone deacetylase 8, histone deacetylase-1, histone deacetylase-7, histone deacetylase-like protein, histone deacetylase1, Hos2, HosB, pfHDAC-1, RPD3, Set3 complex, Set3C, tubulin deacetylase, zinc-dependent histone deacetylase, Zn(II)-dependent deacetylase, Zn-HDAC

Yeong Choi, K.; Ju Ji, Y.; Jee, C.; Kim, D.H.; Ahnn, J. Characterization of CeHDA-7, a class II histone deacetylase interacting with MEF-2 in Caenorhabditis elegans (2002), Biochem. Biophys. Res. Commun., 293, 1295-1300.
Organisms: Caenorhabditis elegans
Protein: isoform Hda-7, class II enzyme
Source tissue: hypodermal seam cell; muscle (body-wall muscle cell); neuron
Variants: knock-down by RNAi does not result in muscle function or developmental defects
Subunits: x * 90000, SDS-PAGE and calculated; enzyme interacts directly with transcription factor MEF-2
Molecular weight: 90000 Da (x * 90000, SDS-PAGE and calculated)
Cloning: expression in Escherichia coli, GST fusion protein
Names used: HDA

Zou, H.; Wu, Y.; Navre, M.; Sang, B.C. Characterization of the two catalytic domains in histone deacetylase 6 (2006), Biochem. Biophys. Res. Commun., 341, 45-50.
Organisms: Homo sapiens
Protein: HDAC6 (Q9UBN7) (isoform HDAC6, contains two potentially functional catalytic domains)
Substrates and products: Fluor de Lys + H2O -> ?; RHK(acetyl)K(acetyl)-fluorophore + H2O -> RHKK-fluorophore + acetate (i.e. Fluor de Lys, fluorogenic substrate)
KM: 0.000015 mM for Fluor de Lys (mt H611A, pH 7.2, 23°C); 0.0024 mM for Fluor de Lys (catalytic domain II, pH 7.2, 23°C); 0.0033 mM for Fluor de Lys (wild-type, pH 7.2, 23°C); 0.0038 mM for Fluor de Lys (mutant H216A, pH 7.2, 23°C)
kcat: 0.0019 s-1 for Fluor de Lys (mt H611A, pH 7.2, 23°C); 0.037 s-1 for Fluor de Lys (catalytic domain II, pH 7.2, 23°C); 0.27 s-1 for Fluor de Lys (mutant H216A, pH 7.2, 23°C); 0.29 s-1 for Fluor de Lys (wild-type, pH 7.2, 23°C)
Variants: H216A (mutation in the first catalytic domain of enzyme, slight decrease in catalytic rate); H611A (mutation in second catalytic domain of enzyme, more than 5000fold decrease in catalytic rate); enzyme contains two potentially functional catalytic domains. Expression of first domain alone does not result in catalytic activity. The catalytic domain II alone shows only a modest decrease in substrate binding and product formation rate compared to wild-type
Cloning: expression in baculoviral system, His-tagged protein
Names used: HDAC6

Riester, D.; Hildmann, C.; Gruenewald, S.; Beckers, T.; Schwienhorst, A. Factors affecting the substrate specificity of histone deacetylases (2007), Biochem. Biophys. Res. Commun., 357, 439-445.
Organisms: Homo sapiens
Substrates and products: Ac-DQK(acetyl)-7-amido-4-methylcoumarin + H2O -> ?; Ac-FEK(acetyl)-7-amido-4-methylcoumarin + H2O -> ?; Ac-GGK(acetyl)-7-amido-4-methylcoumarin + H2O -> ?; Ac-GS(PO3)K(acetyl)-7-amido-4-methylcoumarin + H2O -> ?; Ac-GSK(acetyl)-7-amido-4-methylcoumarin + H2O -> ?; Ac-IHK(acetyl)-7-amido-4-methylcoumarin + H2O -> ?; Ac-ILK(acetyl)-7-amido-4-methylcoumarin + H2O -> ?; Ac-KGK(acetyl)-7-amido-4-methylcoumarin + H2O -> ?; Ac-KSK(acetyl)-7-amido-4-methylcoumarin + H2O -> ?; Ac-KWK(acetyl)-7-amido-4-methylcoumarin + H2O -> ?; Ac-KYK(acetyl)-7-amido-4-methylcoumarin + H2O -> ?; Ac-LIK(acetyl)-7-amido-4-methylcoumarin + H2O -> ?; Ac-LYK(acetyl)-7-amido-4-methylcoumarin + H2O -> ?; Ac-PFK(acetyl)-7-amido-4-methylcoumarin + H2O -> ?; Ac-VLK(acetyl)-7-amido-4-methylcoumarin + H2O -> ?
KM: 0.00069 mM for Ac-IHK(acetyl)-7-amido-4-methylcoumarin (isoform HDAC1); 0.00228 mM for Ac-FEK(acetyl)-7-amido-4-methylcoumarin (isoform HDAC6); 0.00244 mM for Ac-DQK(acetyl)-7-amido-4-methylcoumarin (isoform HDAC3); 0.00303 mM for Ac-LIK(acetyl)-7-amido-4-methylcoumarin (isoform HDAC1); 0.00405 mM for Ac-GSK(acetyl)-7-amido-4-methylcoumarin (isoform HDAC3); 0.0043 mM for Ac-GGK(acetyl)-7-amido-4-methylcoumarin (isoform HDAC6); 0.0044 mM for Ac-KYK(acetyl)-7-amido-4-methylcoumarin (isoform HDAC8); 0.0046 mM for Ac-FEK(acetyl)-7-amido-4-methylcoumarin (isoform HDAC3); 0.005 mM for Ac-KWK(acetyl)-7-amido-4-methylcoumarin (isoform HDAC1); 0.0054 mM for Ac-KGK(acetyl)-7-amido-4-methylcoumarin (isoform FB188 HDAH); 0.0056 mM for Ac-KYK(acetyl)-7-amido-4-methylcoumarin (isoform HDAC1); 0.00625 mM for Ac-IHK(acetyl)-7-amido-4-methylcoumarin (isoform HDAC6); 0.0069 mM for Ac-LYK(acetyl)-7-amido-4-methylcoumarin (isoform HDAC3); 0.00745 mM for Ac-KYK(acetyl)-7-amido-4-methylcoumarin (isoform HDAC3); 0.0091 mM for Ac-IHK(acetyl)-7-amido-4-methylcoumarin (isoform HDAC8); 0.01 mM for Ac-GGK(acetyl)-7-amido-4-methylcoumarin (isoform HDAC3); 0.01 mM for Ac-PFK(acetyl)-7-amido-4-methylcoumarin (isoform HDAC8); 0.0108 mM for Ac-GSK(acetyl)-7-amido-4-methylcoumarin (isoform HDAC8); 0.011 mM for Ac-GSK(acetyl)-7-amido-4-methylcoumarin (isoform FB188 HDAH); 0.0117 mM for Ac-FEK(acetyl)-7-amido-4-methylcoumarin (isoform HDAC1); 0.0119 mM for Ac-VLK(acetyl)-7-amido-4-methylcoumarin (isoform HDAC3); 0.0123 mM for Ac-GS(PO3)K(acetyl)-7-amido-4-methylcoumarin (isoform HDAC6); 0.0124 mM for Ac-ILK(acetyl)-7-amido-4-methylcoumarin (isoform HDAC3); 0.0133 mM for Ac-GSK(acetyl)-7-amido-4-methylcoumarin (isoform HDAC1); 0.0138 mM for Ac-GGK(acetyl)-7-amido-4-methylcoumarin (isoform HDAC1); 0.0148 mM for Ac-IHK(acetyl)-7-amido-4-methylcoumarin (isoform HDAC3); 0.015 mM for Ac-VLK(acetyl)-7-amido-4-methylcoumarin (isoform HDAC1); 0.01646 mM for Ac-DQK(acetyl)-7-amido-4-methylcoumarin (isoform HDAC6); 0.019 mM for Ac-KSK(acetyl)-7-amido-4-methylcoumarin (isoform FB188 HDAH); 0.0221 mM for Ac-VLK(acetyl)-7-amido-4-methylcoumarin (isoform HDAC6); 0.0241 mM for Ac-GSK(acetyl)-7-amido-4-methylcoumarin (isoform HDAC6); 0.0276 mM for Ac-GS(PO3)K(acetyl)-7-amido-4-methylcoumarin (isoform HDAC3); 0.0294 mM for Ac-LYK(acetyl)-7-amido-4-methylcoumarin (isoform HDAC1); 0.03 mM for Ac-LYK(acetyl)-7-amido-4-methylcoumarin (isoform HDAC6); 0.0353 mM for Ac-FEK(acetyl)-7-amido-4-methylcoumarin (isoform FB188 HDAH); 0.0359 mM for Ac-FEK(acetyl)-7-amido-4-methylcoumarin (isoform HDAC8); 0.0391 mM for Ac-GGK(acetyl)-7-amido-4-methylcoumarin (isoform HDAC8); 0.046 mM for Ac-GS(PO3)K(acetyl)-7-amido-4-methylcoumarin (isoform HDAC1); 0.0489 mM for Ac-GS(PO3)K(acetyl)-7-amido-4-methylcoumarin (isoform HDAC8); 0.0666 mM for Ac-GS(PO3)K(acetyl)-7-amido-4-methylcoumarin (isoform FB188 HDAH); 0.0877 mM for Ac-GGK(acetyl)-7-amido-4-methylcoumarin (isoform FB188 HDAH); 0.107 mM for Ac-KYK(acetyl)-7-amido-4-methylcoumarin (isoform FB188 HDAH); 0.108 mM for Ac-IHK(acetyl)-7-amido-4-methylcoumarin (isoform FB188 HDAH)
Cloning: isoform HDAC8, expression in Escherichia coli. Isoforms HDAC1, HDAC6, expression in HEK-293 cell, HDAC3, expression in insect system, FLAg-tagged proteins

Song, Y.M.; Kim, Y.S.; Kim, D.; Lee, D.S.; Kwon, H.J. Cloning, expression, and biochemical characterization of a new histone deacetylase-like protein from Thermus caldophilus GK24 (2007), Biochem. Biophys. Res. Commun., 361, 55-61.
Organisms: Thermus caldophilus, Thermus caldophilus GK24
Metals and ions: Mg2+ (Zn2+, Mg2+, or Mn2+ is required. Zn2+ is the most efficient) [Thermus caldophilus]; Mn2+ (Zn2+, Mg2+, or Mn2+ is required. Zn2+ is the most efficient) [Thermus caldophilus]; Zn2+ (Zn2+, Mg2+, or Mn2+ is required. Zn2+ is the most efficient) [Thermus caldophilus]
Inhibitors (-): EDTA (1 mM, 30 min, complete loss of activity. Zn2+, Mg2+, Mn2+ may restore activity) [Thermus caldophilus]; trichostatin A [Thermus caldophilus]
KM: Km value according to commercial HDAC Fluorescent Activity Assay Kit is 0.143 mM [Thermus caldophilus]
Subunits: x * 42188, calculated [Thermus caldophilus]
Molecular weight: 42188 Da (x * 42188, calculated) [Thermus caldophilus]
pH optimum: 7 [Thermus caldophilus]
Temperature optimum: 70 °C [Thermus caldophilus]
Cloning: overexpression in Escherichia coli as glutathione S-transferase fusion protein [Thermus caldophilus]
Purification: recombinant protein [Thermus caldophilus]

Li, W.; Chen, H.Y.; Davie, J.R. Properties of chicken erythrocyte histone deacetylase associated with the nuclear matrix (1996), Biochem. J., 314, 631-637.
Organisms: Gallus gallus
Protein: isoforms HD1 and HD2
Substrates and products: N6-lysine acetylated histone H2A-H2B dimer + H2O -> histone H3-H4 dimer + acetate (isoform HD2, slightly preferred substrate); N6-lysine acetylated histone H3-H4 tetramer + H2O -> histone H3-H4 tetramer + acetate (isoform HD1, preferred substrate)
Activators (+): in Tris/HCl buffer, optimum concentration of NaCl is 50 mM for isoforms HD1 and HD2 and 100 mM for the nuclear matrix form
Inhibitors (-): Butyrate (non-competitive); in phosphate buffer, the presence of NaCl is inhibitory
IC50: 0.021 mM for Butyrate (isoform HD2); 0.045 mM for Butyrate (isoform HD1); 0.08 mM for Butyrate (nuclear matrix form of enzyme)
Localisation: nuclear matrix (associated to)
Source tissue: erythrocyte
Subunits: isoform HD2 dissociates into HD1 when treated with 1.6 M NaCl or applied to a Q-Sepharose column. The active form of enzyme is a high-molecular-mass complex associated with proteins that are components of the nuclear matrix
Molecular weight: 55000 Da (isoform HD1, gel filtration); 220000 Da (isoform HD2, gel filtration); 400000 Da (enzyme complex solubilized from nuclear matrix, gel filtration)
pH optimum: 6.5-7 (isoform HD2); 7-7.5 (nuclear matrix form of enzyme); 7.5 (isoform HD1)

Buggy, J.J.; Sideris, M.L.; Mak, P.; Lorimer, D.D.; McIntosh, B.; Clark, J.M. Cloning and characterization of a novel human histone deacetylase, HDAC8 (2000), Biochem. J., 350, 199-205.
Organisms: Homo sapiens
Protein: HDAC8 (Q9BY41) (isoform HDAC8)
Substrates and products: N6-lysine acetylated histone H3 + H2O -> histone H3 + acetate; N6-lysine acetylated histone H4 + H2O -> histone H4 + acetate; N6-lysine acetylated histone H4 peptide + H2O -> histone H4 peptide + acetate (peptide of N-terminal 20 amino acids)
Inhibitors (-): Butyrate; trichostatin A
IC50: 0.000003 mM for trichostatin A (pH 8.0); 0.35 mM for Butyrate (pH 8.0)
Variants: H142A/H143A (less than 20% residual activity)
Subunits: x * 42000, SDS-PAGE
Molecular weight: 42000 Da (x * 42000, SDS-PAGE)
Cloning: expression in HeLa and Sf9 cells, FLAG-tagged protein
Names used: HDAC8

Sun, J.M.; Chen, H.Y.; Moniwa, M.; Samuel, S.; Davie, J.R. Purification and characterization of chicken erythrocyte histone deacetylase 1 (1999), Biochemistry, 38, 5939-5947.
Organisms: Gallus gallus
Protein: HDAC1 (P56517) (isoform HDAC1)
Substrates and products: N6-lysine acetylated histone H2A-H2B dimer + H2O -> histone H3-H4 dimer + acetate; N6-lysine acetylated histone H3-H4 tetramer + H2O -> histone H3-H4 tetramer + acetate (preferred substrate)
Inhibitors (-): 1,10-phenanthroline (10 mM, 66% inhibition); NaCl (inhibitory in sodium phosphate/citric acid buffer, 50% inhibition at 100 mM)
Source tissue: erythrocyte
Subunits: monomer (1 * 66000, SDS-PAGE, 1 * 54938, calculated)
Molecular weight: 54938 Da (1 * 66000, SDS-PAGE, 1 * 54938, calculated); 66000 Da (1 * 66000, SDS-PAGE, 1 * 54938, calculated); 72000 Da (gel filtration)
pH optimum: 7.5
pI: 5.3 (calculated)

Lechner, T.; Lusser, A.; Pipal, A.; Brosch, G.; Loidl, A.; Goralik-Schramel, M.; Sendra, R.; Wegener, S.; Walton, J.D.; Loidl, P. RPD3-Type Histone deacetylases in maize embryos (2000), Biochemistry, 39, 1683-1692.
Organisms: Zea mays
Protein: hd1b (Q9ZTP8) (isoforms HD1B-I, HD1B-II)
Source tissue: embryo (expression levels of enzyme isoforms differ during early embryo germination)
Subunits: enzyme copurifies as a complex with a protein related to the retinoblastoma-associated protein, Rbap46
Molecular weight: 60000 Da (gel filtration, enzyme complex including Rbap protein); 120000 Da (gel filtration, enzyme complex including Rbap protein); 500000 Da (gel filtration, enzyme complex including Rbap protein)
Purification: enzyme copurifies as a complex with a protein related to the retinoblastoma-associated protein, Rbap46
Names used: HD1B

Gantt, S.L.; Gattis, S.G.; Fierke, C.A. Catalytic activity and inhibition of human histone deacetylase 8 is dependent on the identity of the active site metal ion (2006), Biochemistry, 45, 6170-6178.
Organisms: Homo sapiens
Protein: HDAC8 (Q9BY41) (isoform HDAC8)
Substrates and products: acetyl-GAK(acetyl)-7-amido-4-methylcoumarin + H2O -> acetyl-GAK-7-amino-4-methylcoumarin + acetate; RHK(acetyl)K(acetyl)-fluorophore + H2O -> RHKK-fluorophore + acetate (i.e. Fluor de Lys, fluorogenic substrate)
Metals and ions: Co2+ (ratio of kcat to KM value in presence of metal ion in decreasing order: Co(II), Fe(II), Zn(II), Ni(II)); Fe2+ (ratio of kcat to KM value in presence of metal ion in decreasing order: Co(II), Fe(II), Zn(II), Ni(II). Fe(II) bound to enzyme is readily oxidized to Fe(III) upon exposure to oxygen); the identity of the catalytic metal ion influences both the Michaelis-Menten constant and the affinity of inhibitor suberoylanilide hydroxamic acid, with Fe(II) and Co(II) giving KM values 5fold lower than that of Zn(II). Apo-enzyme has a low residual level of activity; Ni2+ (ratio of kcat to KM value in presence of metal ion in decreasing order: Co(II), Fe(II), Zn(II), Ni(II)); Zn2+ (ratio of kcat to KM value in presence of metal ion in decreasing order: Co(II), Fe(II), Zn(II), Ni(II))
Inhibitors (-): suberoylanilide hydroxamic acid
Ki: 0.000044 mM for suberoylanilide hydroxamic acid (presence of Co(II), 25°C. pH 8.0); 0.00013 mM for suberoylanilide hydroxamic acid (presence of Fe(II), 25°C. pH 8.0); 0.00025 mM for suberoylanilide hydroxamic acid (presence of Zn(II), 25°C. pH 8.0)
KM: 0.16 mM for RHK(acetyl)K(acetyl)-fluorophore (presence of Co(II), 25°C. pH 8.0); 0.21 mM for RHK(acetyl)K(acetyl)-fluorophore (presence of Fe(II), 25°C. pH 8.0); 1.1 mM for RHK(acetyl)K(acetyl)-fluorophore (presence of Zn(II), 25°C. pH 8.0)
kcat: 0.48 s-1 for RHK(acetyl)K(acetyl)-fluorophore (presence of Fe(II), 25°C. pH 8.0); 0.9 s-1 for RHK(acetyl)K(acetyl)-fluorophore (presence of Zn(II), 25°C. pH 8.0); 1.2 s-1 for RHK(acetyl)K(acetyl)-fluorophore (presence of Co(II), 25°C. pH 8.0)
Cloning: expression in Escherichia coli
Purification: recombinant enzyme purified aerobically from Escherichia coli contains 8fold more iron than zinc before dialysis

Glenisson, W.; Castronovo, V.; Waltregny, D. Histone deacetylase 4 is required for TGFbeta 1-induced myofibroblastic differentiation (2007), Biochim. Biophys. Acta, 1773, 1572-1582.
Organisms: Homo sapiens
Natural substrates and products: isoform HDAC4 is an essential regulator of myofibroblastic differentiation
Source tissue: fibroblast; skin
Variants: silencing of enzyme isoforms HDAC, HDAC6, and HDAC8 expression impairs transforming growth factor beta1-induced expression of smooth muscle alpha-actin. HDAC4 silencing is most efficient and also prevents transforming growth factor beta1-mediated morphological changes. Forced down-regulation of HDAC4 stimulates the expression of 5-TG-3-interacting factor and TGIF2 homeoproteins

Brogdon, J.L.; Xu, Y.; Szabo, S.J.; An, S.; Buxton, F.; Cohen, D.; Huang, Q. Histone deacetylase activities are required for innate immune cell control of Th1 but not Th2 effector cell function (2007), Blood, 109, 1123-1130.
Organisms: Homo sapiens
Inhibitors (-): LAQ824 (enzyme inhibition results in altered Toll-like receptor 4-dependent activation and function of macrophages and dendritic cells. Pan-HDAC inhibition modulates only a limited set of genes involved in distinct arms of immune responses, specifically dendritic cell-controlled T helper 1 effector, but not T helper 2 effector cell activation and migration. It also inhibits dendritic cell-mediated monocyte, but not neutrophil chemotaxis)
Source tissue: dendritic cell; macrophage
Application: medicine (general inhibition of histone deacetylases alters the balance of T helper 1 and T helper 2 effector cell activation and migration)

Harms, K.L.; Chen, X. Histone deacetylase 2 modulates p53 transcriptional activities through regulation of p53-DNA binding activity (2007), Cancer Res., 67, 3145-3152.
Organisms: Mus musculus
Protein: isoform HDAC2
Variants: knock-down of isoform HDAC2 expression by small hairpin RNA inhibits cellular proliferation in a dose-dependent manner, which is also partly p53-dependent and induces cellular senescence. Knock-down enhances p53-dependent trans-repression and trans-activation of a subset of target genes. Enhancement is due to increased p53-DNA binding activity
Cloning: stable expression in MCF-7 cell

Myzak, M.C.; Hardin, K.; Wang, R.; Dashwood, R.H.; Ho, E. Sulforaphane inhibits histone deacetylase activity in BPH-1, LnCaP and PC-3 prostate epithelial cells (2006), Carcinogenesis, 27, 811-819.
Organisms: Homo sapiens
Inhibitors (-): sulforaphane (at 0.015 mM, 40, 30 and 40% inhibition of histone deacetylase activities in BPH-1, LnCaP and PC-3 prostate epithelial cells, resp. Inhibition is accompanied by a 50-100% increase in acetylated histones. BPH-1 cells treated with inhibitor show enhanced interaction of acetylated histone H4 with the promoter region of the P21 gene and the bax gene)
Source tissue: BPH-1 cell (prostate epithelial cell); LNCaP cell (prostate epithelial cell); PC-3 cell (prostate epithelial cell)

Fong, P.M.; Tian, L.; Chen, Z.J. Arabidopsis thaliana histone deacetylase 1 (AtHD1) is localized in euchromatic regions and demonstrates histone deacetylase activity in vitro (2006), Cell Res., 16, 479-488.
Organisms: Arabidopsis thaliana
Protein: HDA19 (O22446) (isoform AtHD1)
Localisation: isoform AtHD1 is excluded from the nucleolus; nucleus (presumably localized to euchromatic regions)
Cloning: transient and stable expression of green fluorescent protein-tagged enzyme in onion cells and roots, seeds and leaves of Arabidopsis. For control of enzymic activity, expression in bacterial cells. Expression in insect cells does not result in catalytically active enzyme
Names used: AtHD1

Mal, A.; Sturniolo, M.; Schiltz, R.L.; Ghosh, M.K.; Harter, M.L. A role for histone deacetylase HDAC1 in modulating the transcriptional activity of MyoD: inhibition of the myogenic program (2001), EMBO J., 20, 1739-1753.
Organisms: Homo sapiens
Natural substrates and products: N-acetyl-lysine-MyoD + H2O -> acetate + MyoD (transcription factor MyoD, its activity is co-dependent on isoform HDAC1 and transcriptional co-activator P/CAF)
Substrates and products: N-acetyl-lysine-MyoD + H2O -> acetate + MyoD (transcrition factor MyoD)
Variants: H141A (not able to deacetylate MyoD transcription factor or to repress MyoD-mediated transcription in vivo)
Subunits: in undifferentiatied muscle cells, isoform HDAC1 associates with transcription factor MyoD resulting in silencing of MyoD-dependent transcription of endogenous p21 as well as muscle-specific genes
Cloning: FLAG-tagged protein, expression in C2 or 10T1/2 cells

Hartman, H.B.; Yu, J.; Alenghat, T.; Ishizuka, T.; Lazar, M.A. The histone-binding code of nuclear receptor co-repressors matches the substrate specificity of histone deacetylase 3 (2005), EMBO Rep., 6, 445-451.
Organisms: Mus musculus
Protein: isoform HDAC3
Natural substrates and products: N-acetyl-lysine-histone H4 + H2O -> acetate + histone H4 (product: rate of deacetylation is not uniform. H4 K5 is deacetylated first, followed by K8, K12 and K16. The specificity of deacetylation and the histone-binding preference of transcriptional co-repressors N-CoR/SMRT match each other)
Substrates and products: N-acetyl-lysine-histone H3 + H2O -> acetate + histone H3 (product: individual lysine residues in the H3 tail are deacetylated at similar rates); N-acetyl-lysine-histone H4 + H2O -> acetate + histone H4 (product: rate of deacetylation by isoform HDAC3 is not uniform. H4 K5 is deacetylated first, followed by K8, K12 and K16. The specificity of deacetylation and the histone-binding preference of transcriptional co-repressors N-CoR/SMRT match each other)
Cloning: isoform HDAC3, expression in NIH 3T3 fibroblasts

Baidyaroy, D.; Brosch, G.; Graessle, S.; Trojer, P.; Walton, J.D. Characterization of inhibitor-resistant histone deacetylase activity in plant-pathogenic fungi (2002), Eukaryot. Cell, 1, 538-547.
Organisms: Alternaria brassicicola, Pochonia chlamydosporia, Bipolaris zeicola
Protein: Q8X1S4 [Bipolaris zeicola]
Inhibitors (-): HC-toxin (cyclic peptide inhibitor from Cochliobolus carbonum. Histone deacetylase in crude extracts of Alternaria brassicola is relatively insensitive to inhibition, such as enzyme from Cochliobolus carbonum. Comparison of sensitivity in various Cochliobolus carbonum strains and in several other fungi) [Alternaria brassicicola]; HC-toxin (cyclic peptide inhibitor from Cochliobolus carbonum. Histone deacetylase in crude extracts of Cochliobolus carbonum is relatively insensitive to inhibition. Comparison of sensitivity in various Cochliobolus carbonum strains and in several other fungi. Resistance genetically cosegregates with toxin production) [Bipolaris zeicola]; HC-toxin (cyclic peptide inhibitor from Cochliobolus carbonum. Histone deacetylase in crude extracts of Diheterospora chlamydosporia is relatively insensitive to inhibition, such as enzyme from Cochliobolus carbonum. Comparison of sensitivity in various Cochliobolus carbonum strains and in several other fungi) [Pochonia chlamydosporia]

Shwab, E.K.; Bok, J.W.; Tribus, M.; Galehr, J.; Graessle, S.; Keller, N.P. Histone deacetylase activity regulates chemical diversity in Aspergillus (2007), Eukaryot. Cell, 6, 1656-1664.
Organisms: Aspergillus nidulans
Protein: isoform HdaA
Natural substrates and products: conserved mechanism of histone deacetylase repression of some secondary metabolite gene clusters
Variants: deletion of enzyme gene hdaA causes transcriptional activation of two telomere-proximal gene clusters and subsequent increased levels of the corresponding molecules, but not of a telomere-distal cluster
Names used: HdaA

Fischle, W.; Emiliani, S.; Hendzel, M.J.; Nagase, T.; Nomura, N.; Voelter, W.; Verdin, E. A new family of human histone deacetylases related to Saccharomyces cerevisiae HDA1p (1999), J. Biol. Chem., 274, 11713-11720.
Organisms: Homo sapiens
Protein: HDAC4 (P56524) (isoform HDAC-A)
Localisation: nucleus (part of multiprotein complex in the nucleus)
Source tissue: expression in all tisuues tested; prostate (prominent expression); skeletal muscle (highest expression observed); small intestine (prominent expression); thymus (prominent expression)
Subunits: x * 105000, calculated, x * 119000, SDS-PAGE of FLAG-tagged protein
Molecular weight: 105000 Da (x * 105000, calculated, x * 119000, SDS-PAGE of FLAG-tagged protein); 119000 Da (x * 105000, calculated, x * 119000, SDS-PAGE of FLAG-tagged protein); 220000 Da (sucrose gradient); 600000 Da (gel filtration)
Cloning: expression of FLAG-tagged protein in 293 cells
Names used: HDAC

Hu, E.; Chen, Z.; Fredrickson, T.; Zhu, Y.; Kirkpatrick, R.; Zhang, G.F.; Johanson, K.; Sung, C.M.; Liu, R.; Winkler, J. Cloning and characterization of a novel human class I histone deacetylase that functions as a transcription repressor (2000), J. Biol. Chem., 275, 15254-15264.
Organisms: Homo sapiens
Protein: HDAC8 (Q9BY41) (isoform HDAC8, class I enzyme)
Inhibitors (-): trichostatin A
Localisation: nucleus
Source tissue: heart; kidney; lung; pancreas
Post-translational modification: sequence includes a potential N-glycosylation site at N136, a cAMP-dependent kinase phosphorylation site at S39, and two potential casein kinase II phosphorylation sites
Subunits: x * 45240, calculated
Molecular weight: 45240 Da (x * 45240, calculated)
Cloning: expression in HEK-293 cells and Escherichia coli

Huang, X.; Kadonaga, J.T. Biochemical analysis of transcriptional repression by Drosophila histone deacetylase 1 (2001), J. Biol. Chem., 276, 12497-12500.
Organisms: Drosophila melanogaster
Protein: isoform dHDAC1, i.e. dRPD3
Substrates and products: Gal4-dHDAC1, consisting of the N-terminal 147 amino acid residues of the yeast Gal4 protein fused to the N terminus of full-length dHDAC1 protein, but not dHDAC1, is able to repress transcription in vitro. Transcriptional repression is blocked by the enzyme inhibitor FR901228
Cofactors: deacetylation by isoform dHDAC1 does not require any additional cofactors
Inhibitors (-): FR901228 (Gal4-dHDAC1, consisting of the N-terminal 147 amino acid residues of the yeast Gal4 protein fused to the N terminus of full-length dHDAC1 protein, but not dHDAC1, is able to repress transcription in vitro. Transcriptional repression is blocked by the enzyme inhibitor FR901228)
Cloning: expression in Sf9 cells of full-length protein and of Gal4-dHDAC1, consisting of the N-terminal 147 amino acid residues of the yeast Gal4 protein fused to the N terminus of full-length dHDAC1 protein
Names used: dRPD3

Fischle, W.; Dequiedt, F.; Fillion, M.; Hendzel, M.J.; Voelter, W.; Verdin, E. Human HDAC7 histone deacetylase activity is associated with HDAC3 in vivo (2001), J. Biol. Chem., 276, 35826-35835.
Organisms: Homo sapiens
Protein: HDAC7 (Q8WUI4) (isoform HDAC7, class II enzyme, and isoform HDAC3, class I enzyme)
Localisation: cytoplasm (shuttling of isoform HDAC7 between cytoplasm and nucleus. Catalytic activity of HDAC7 requires interaction with isoform HDAC3 in the nucleus); nucleus (predominant localization of isoform HDAC7, which shuttles between cytoplasm and nucleus. Catalytic activity of HDAC7 requires interaction with isoform HDAC3 in the nucleus)
Subunits: histone deacetylase activity of isoform HDAC7 maps to a C-terminal domain and is dependent on interaction with isoform HDAC3 in the nucleus. Cytoplasmic HDAC7 that is not bound to HDAC3 is inactive. Transcriptional corepressors SMRT and N-CoR may serve as critical mediators of interaction between HDAC7 and HDAC3

Phiel, C.J.; Zhang, F.; Huang, E.Y.; Guenther, M.G.; Lazar, M.A.; Klein, P.S. Histone deacetylase is a direct target of valproic acid, a potent anticonvulsant, mood stabilizer, and teratogen (2001), J. Biol. Chem., 276, 36734-36741.
Organisms: Homo sapiens
Inhibitors (-): Valproic acid (treatment causes hyperacetylation of histones in cultured cells and activates transcription from diverse exogenous and endogenous promoters)
IC50: 0.4 mM for Valproic acid (isoform HDAC1, pH 8.0, 37°C)
Cloning: expression in 293T, HeLa and Neuro2A cells

Pflum, M.K.H.; Tong, J.K.; Lane, W.S.; Schreiber, S.L. Histone deacetylase 1 phosphorylation promotes enzymatic activity and complex formation (2001), J. Biol. Chem., 276, 47733-47741.
Organisms: Homo sapiens
Inhibitors (-): trapoxin
Post-translational modification: phosphoprotein isoform HDAC1 is phosphorylated at S423 and S421. Loss of phosphorylation reduces the enzyme acivity and complex formation
Variants: deletion of casein kinase 2 consensus sequence resulting in loss of phosphorylation reduces the enzyme activity and complex formation. Deletion of the highly charged C-terminal region decreases catalytic activity to 22% of wild-type and protein associations; S421A mutation of phosphorylation site, reduces the enzyme activity to 33% and disturbs complex formation. Mutant activates transcription of luciferase reporter gene under conditions where the wild-type does not activate; S421A/S423A mutation of phosphorylation sites, reduces the enzyme activity to 22% and disturbs complex formation. Mutant activates transcription of luciferase reporter gene under conditions where the wild-type does not activate; S421D mutation of phosphorylation site, 82.5% of wild-type activity; S421D/S423D mutation of phosphorylation site, 34% of wild-type activity; S421E mutation of phosphorylation site, 81.8% of wild-type activity; S421E/S423E mutation of phosphorylation site, 38.5% of wild-type activity; S423A mutation of phosphorylation site, reduces the enzyme activity to 25% and disturbs complex formation. Mutant activates transcription of luciferase reporter gene under conditions where the wild-type does not activate; S423D mutation of phosphorylation site, 40% of wild-type activity; S423E mutation of phosphorylation site, 48% of wild-type activity
Cloning: expression of FLAG-tagged enzyme in T-Ag Jurkat cells
Purification: via affinity chromatography using irreversible inhibitor trapoxin
Organism: isoform HDAC1

Kao, H.Y.; Lee, C.H.; Komarov, A.; Han, C.C.; Evans, R.M. Isolation and characterization of mammalian HDAC10, a novel histone deacetylase (2002), J. Biol. Chem., 277, 187-193.
Organisms: Homo sapiens
Protein: HDAC10 (Q969S8) (isoform HDAC10, class II enzyme)
Localisation: cytoplasm; nucleus
Source tissue: kidney; liver; isoform HDAC10 is expressed in most of the cancer cells examined; spleen
Subunits: enzyme contains an amino-terminal catalytic domain and a carboxyl pseudo-repeat that shares significant homology with its catalytic domain
Cloning: expression with FLAG-tag in HEK-293 cells

Gao, L.; Cueto, M.A.; Asselbergs, F.; Atadja, P. Cloning and functional characterization of HDAC11, a novel member of the human histone deacetylase family (2002), J. Biol. Chem., 277, 25748-25755.
Organisms: Homo sapiens
Protein: HDAC11 (Q96DB2) (isoform HDAC11)
Substrates and products: N6-lysine-acetylated histone H4 peptide + H2O -> acetate + histone H4 peptide
Inhibitors (-): trapoxin
Localisation: nucleus
Source tissue: brain; heart; kidney; skeletal muscle; testis
Subunits: x * 39000, calculated; isoform HDAC11 interacts with isoform HDAC6
Molecular weight: 39000 Da (x * 39000, calculated)
Cloning: expression in 293 cells

Guardiola, A.R.; Yao, T.P. Molecular cloning and characterization of a novel histone deacetylase HDAC10 (2002), J. Biol. Chem., 277, 3350-3356.
Organisms: Homo sapiens
Protein: HDAC10 (Q969S8) (isoform HDAC10, enzyme is most similar to isoform HDAC6)
Substrates and products: isoform HDAC10 represses transcription independent of its deacetylase activity
Inhibitors (-): isoform HDAC10 is resistant to inhibitors trapoxin B and sodium butyrate; trichostatin A
Localisation: cytoplasm; nucleus
Post-translational modification: sequence contains a potential N-glycosylation site at D616, 3 putative protein kinase C phosphorylation sites, and several putative casein kinase phosphorylation sites
Variants: H135A (loss of catalytic activity)
Subunits: x * 70000, SDS-PAGE
Molecular weight: 70000 Da (x * 70000, SDS-PAGE)
Cloning: expression in U2OS and 293T cells